MECP2 (Homo sapiens): relations recorded in PhosphoSitePlus

MECP2 has its phosphorylation controlled by HIPK1 [PMID 15302935, 18452278, 18669648, 18707149, 19225110, 19276368 and 38 more]; HIPK2 [PMID 15302935, 18452278, 18669648, 18707149, 19225110, 19276368 and 38 more].